A KEGG ortholog group

## Reactions catalysed
  Acyl-CoA + Sphingosine <=> CoA + N-Acylsphingosine (R01496)
  Acyl-CoA + Sphinganine <=> CoA + Dihydroceramide (R06517)

## Pathways
  Sphingolipid metabolism (map00600)
  Metabolic pathways (map01100)
  Sphingolipid signaling pathway (map04071)

## Modules
  Ceramide biosynthesis (M00094)
  Sphingosine biosynthesis (M00099)

## Functional classification
  Enzymes > 2. Transferases > 2.3  Acyltransferases > 2.3.1  Transferring groups other than aminoacyl groups > 2.3.1.297  this ortholog

This ortholog is very-long-chain ceramide synthase.
KEGG ortholog K24621
Symbol: CERS2_4, LASS2_4
EC: 2.3.1.297

## Genes in model organisms
  Homo sapiens (human): CERS2, CERS4
  Mus musculus (house mouse): Cers4, Cers2
  Rattus norvegicus (rat): Cers4, Cers2
  Danio rerio (zebrafish): cers4b, cers4a, cers2a, cers2b

## Cross-references
  GO: 0050291

## References
  Mizutani Y et al. Mammalian Lass6 and its related family members regulate synthesis of specific ceramides. Biochem J 390:263-71 (2005) doi:10.1042/BJ20050291
